BRMS1L: innate immunity interactions
Curated in InnateDB. Organism: Homo sapiens.

- BRMS1L interacts with ACTN2 (physical association). two hybrid, PMID 25416956